Transcriptomic changes to the insulin secretion pathway in the pancreasModified version of the “insulin secretion” KEGG pathway within pancreatic cells
Ocean warming drives tissue-wide metabolic reprogramming in a fish. Billy Moore, et al. iScience. 2025 Sep 19;28(9). PMC12441731, F4

Transcriptomic changes to the insulin secretion pathway in the pancreasModified version of the “insulin secretion” KEGG pathway within pancreatic cells. Bold/italic symbols represent genes within the pathway. Genes with a black outline were not differentially expressed, whereas genes with a red outline were significantly downregulated (p < 0.05) in the T31.S31 group compared to the T28.S28 control

Text mining of the figure suggests these Homo sapiens genes: KCNJ11, ABCC8, KCNN3, INS, VAMP2, SNAP25, PCLO, GIPR
